Enzyme: CDK1
Organism: Homo sapiens
Modification: dephosphorylation
Protein name: Cyclin-dependent kinase 1

Substrates and sites (the sources may list a subunit or partner of the modifying enzyme):
- PPM1D: Ser40 [SIGNOR; PMID 33309518]